Pathway figure: Modulating the repair-associated inflammatory response in liver fibrosis by the injury-related activation of hedgehog (Hh) signaling pathway
Paper: The Injury-Related Activation of Hedgehog Signaling Pathway Modulates the Repair-Associated Inflammation in Liver Fibrosis. Xin Shen, et al. Front Immunol. 2017;8:1450. PMC5681491, F1

Caption: Modulating the repair-associated inflammatory response in liver fibrosis by the injury-related activation of hedgehog (Hh) signaling pathway. (A) In healthy liver, there is lack of detectable activity of Hh pathway because of low Hh ligand expression and relatively high Hh ligand antagonist (Hhip) expression in liver sinusoidal lining cells [quiescent hepatic stellate cells (Q-HSCs) and liver sinusoidal endothelial cells (LSECs)]. (B) In injured liver, various types of injury stimulate liver epithelial cells (mature hepatocytes and cholangiocytes) to produce and release Hh ligands, repress the expression of Hhip in liver sinusoidal lining cells, and then unleash a cascade that results in aberrant activation of Hh signaling pathway. The cell populations that are involved in liver inflammation, regeneration, and fibrogenesis are consequently expanded, and most of these cells are Hh-producing cells and/or Hh-responsive cells. The extensive enrichment of Hh ligands, the proximity of Hh-producing and Hh-responsive cells in anatomical structure, with the addition of the complex autocrine and paracrine Hh signaling loops consist of the injury-related intrahepatic signaling niches of Hh, which in turn has an impact on the roles of these cell populations, in particular immune cell population, during liver fibrogenesis. (1) Hh ligands can induce the transdifferentiation of Q-HSCs into myofibroblastic HSCs (MF-HSCs) and further stimulate the production of Hh ligands by MF-HSCs. (2) Hh ligands secreted by injured liver epithelial cells and MF-HSCs can promote the proliferation and survival of liver progenitor population, and then the accumulation of liver progenitor population contributes to the regeneration of the injured liver. (3) Hh ligands, as viability factors for natural killer T (NKT) cells, contribute to the recruitment of circulating NKT cells into the injured liver, prolong their intra-hepatic survival and increase their opportunities for the exposure to potential antigen-presenting cells. Moreover, pro-fibrogenic cytokines (e.g., IL-4 and IL-13) and OPN were secreted by Hh ligand-induced NKT cells, which, as well as Hh ligands produced by NKT cells themselves, further expand the population of liver myofibroblasts by promoting transdifferentiation of Q-HSCs into MF-HSCs. (4) Both Hh ligands and Hh-induced OPN can act as chemoattractants for monocytes and recruit bone marrow-derived monocytes into the injured liver. Furthermore, Hh ligands can autocrinally induce the alternative activation of macrophages while OPN can paracrinally stimulate the pro-inflammatory phenotype of hepatic macrophage, both of which contribute to the transdifferentiation of Q-HSCs into MF-HSCs. (5) Besides Hh ligands, Hh-induced cholangiocytes also secrete several chemokines that recruit different types of immune cells, such as neutrophils, monocytes/macrophages, and T and B lymphocytes, into the injured liver. These infiltrating inflammatory cells, in turn, produce more Hh ligands and amplify Hh signaling cascade. Meanwhile, these cells also produce pro-fibrogenic cytokines (e.g., IL-6, IL-4, IL-13, and transforming growth factor β1) that mediate duct injury and repair, and myofibroblastic differentiation of portal fibroblasts. (6) The accumulative effect of Hh ligands on LSECs is to promote LSEC capillarization. When capillarized, LSECs lose their abilities to maintain the quiescence of HSCs, and instead promote intrahepatic vasoconstriction and the development of fibrosis.
